Possible Homo sapiens genes, matched automatically to the figure's text: SMAD2, SMAD3, SMAD4
Possible Mus musculus genes, matched automatically to the figure's text: Smad2, Smad3, Smad4

Caption: A. In normal gastric epithelium, ASPN is not present in the tumor microenvironment, DCN exerts its inhibitor activity by binding with TGFβ ligand, thereby, impede TGFβ signaling cascade and subsequent EMT, angiogenesis. (B). In GC tissue, DCN expression is lacking, ASPN binds with TGFβ ligand, triggers the canonical pathway by phosphorylating Smad2 and Smad3. Phosphorylated Smads translocate to the nucleus and activates EMT and angiogenesis. Blunted lines, inhibition; dotted line, activation; cross, disrupted interaction.
Paper: Reciprocal interplay between asporin and decorin: Implications in gastric cancer prognosis. Dipjit Basak, et al. PLoS One. 2021;16(8):e0255915. PMC8357146, F7
Pathway figure: Regulatory mechanism of ASPN and DCN: We have proposed a Schematic illustration of the mechanism based on our conclusion
